Regulation of DLK
An axonal stress response pathway: degenerative and regenerative signaling by DLK. Elham Asghari Adib, et al. Curr Opin Neurobiol. 2018 Dec;53:110-119. PMC6536440, F3

Regulation of DLK. DLK associates with vesicles that are transported in axons (indicated in green) [,]. DLK protein is regulated by ubiquitin ligases, including the highly conserved synaptic protein PHR (Pam/Highwire/Rpm-1), which regulates DLK during synaptic development [,].
